Reaction: 1-pyrroline (MNXM1094082) + L-glutamate (MNXM741173) + H2O (WATER) = putrescine (MNXM118) + 2-oxoglutarate (MNXM1368744)
Not balanced or not checked.
Compounds:
- 1-pyrroline (MNXM1094082; biggM:pyrr)
- L-glutamate (MNXM741173; chebi:29985), C5H8NO4, charge -1, SMILES [NH3+][C@@H](CCC(=O)[O-])C(=O)[O-]
- H2O (WATER; mnx:WATER), H2O, charge 0, SMILES [H]O[H]
- putrescine (MNXM118; chebi:326268), C4H14N2, charge 2, SMILES [NH3+]CCCC[NH3+]
- 2-oxoglutarate (MNXM1368744; chebi:16810), C5H4O5, charge -2, SMILES O=C([O-])CCC(=O)C(=O)[O-]

The same reaction in each source database:
- BiGG: L-Glutamate + H2O H2O + 1-pyrroline = 2-Oxoglutarate + Putrescine

Names: 2.6.1.82-RXN; putrescine--2-oxoglutarate transaminase
EC numbers: 2.6.1.82 (putrescine--2-oxoglutarate transaminase)
Source identifiers: BiGG PUTAM
MetaNetX MNXR162418
